Kinetic measurements of one enzymatic reaction
Bacteriophage RB69: DNA-directed DNA polymerase (EC 2.7.7.7). Source: Base selectivity is impaired by mutants that perturb hydrogen bonding networks in the RB69 DNA polymerase active site (PMID 15736944).
  forward direction; rate law Michaelis-Menten; pH 7.5, 25 °C; Km(dCTP) 6.9e-05 ± 1.6e-05 M, concentration(DNA) 1e-06 M, kcat/Km(dCTP) 2.9e+06 M^-1 s^-1, concentration(dCTP) 0 to 0.001 M, concentration(unknown compound) 3e-07 M, kcat 200 ± 13 s^-1
  forward direction
Bacteriophage RB69: DNA-directed DNA polymerase (EC 2.7.7.7), 43 (Q38087). Source: Steady-State Kinetic Characterization of RB69 DNA Polymerase Mutants That Affect dNTP Incorporation (PMID 10387055).
  forward direction
  values for mutant D222A/D327A, pH 8.8, 30.0 °C: Km(dCTP) 5.7e-07 M, kcat(dCTP) 1 s^-1
  values for mutant D222A/D327A/K483A, pH 8.8, 30.0 °C: Km(dCTP) 5.3e-07 M, kcat(dCTP) 0.48 s^-1
  values for mutant D222A/D327A/Y567A, pH 8.8, 30.0 °C: Km(dCTP) 4.2e-07 M, kcat(dCTP) 0.15 s^-1
  values for mutant D222A/D327A/R482A, pH 8.8, 30.0 °C: Km(dCTP) 1.5e-05 M, kcat(dCTP) 0.034 s^-1
  values for mutant D222A/D327A/K486A, pH 8.8, 30.0 °C: Km(dCTP) 1.7e-05 M, kcat(dCTP) 0.093 s^-1
  values for mutant D222A/D327A/K560A, pH 8.8, 30.0 °C: Km(dCTP) 1.9e-05 M, kcat(dCTP) 0.065 s^-1
  values for mutant D222A/D327A/N564A, pH 8.8, 30.0 °C: Km(dCTP) 6.3e-06 M, kcat(dCTP) 0.16 s^-1
Escherichia coli: DNA-directed DNA polymerase (EC 2.7.7.7).
  forward direction; pH 7.5, 37 °C; Km(dCTP) 7.5e-08 ± 8.4e-09 M, concentration(unknown compound) 0.001 mg/ml, concentration(dCTP) 0 to 5e-07 M, Vmax 3.167e-12 ± 3.333e-13 M s^-1, Vmax/Km(dCTP) 4.217e-05 s^-1, concentration(DNA) 1e-08 M
Escherichia coli: DNA-directed DNA polymerase (EC 2.7.7.7). Source: Efficient and accurate bypass of N2-(1-carboxyethyl)-2'-deoxyguanosine by DinB DNA polymerase in vitro and in vivo (PMID 18562283).
  forward direction; pH 7.5, 37 °C; concentration(unknown compound) 0.001 mg/ml, Vmax 2.667e-12 ± 1.667e-13 M s^-1, concentration(DNA) 1e-08 M, Km(dCTP) 1.14e-07 ± 2.8e-08 M, Vmax/Km(dCTP) 2.333e-05 s^-1, concentration(dCTP) 0 to 1e-06 M
  forward direction; pH 7.5, 37 °C; Km(dCTP) 5.3e-08 ± 8.405e-09 M, concentration(DNA) 1e-08 M, concentration(dCTP) 0 to 1e-07 M, concentration(unknown compound) 0.001 mg/ml, Vmax 5.667e-12 ± 1.167e-12 M s^-1, Vmax/Km(dCTP) 0.000107 s^-1
Homo sapiens: DNA-directed DNA polymerase (EC 2.7.7.7).
  forward direction; pH 8, 30 °C; Vmax/Km(dCTP) 666.7 M^-1 s^-1, concentration(unknown compound) 1e-09 M, concentration(DNA) 5e-08 M, Vmax 3.667e-11 ± 2.5e-11 M s^-1, Km(dCTP) 0.055 ± 0.029 M, concentration(dCTP) 0 to 0.001 M
Homo sapiens: DNA-directed DNA polymerase (EC 2.7.7.7). Source: Structural determinants in human DNA polymerase gamma account for mitochondrial toxicity from nucleoside analogs (PMID 12742017).
  forward direction; recombinant; pH 7.5, 37 °C; concentration(dCTP) 1e-09 to 0.003 M, Km(dCTP) 2.5e-08 M, concentration(unknown compound) 0.00014 mg/ml, kcat 0.04833 s^-1
  forward direction
Human immunodeficiency virus: RNA-directed DNA polymerase (EC 2.7.7.49). Source: Nucleotide specificity of HIV-1 reverse transcriptases with amino acid substitutions affecting Ala-114 (PMID 15548134).
  forward direction; rate law Michaelis-Menten; recombinant; pH 7, 37 °C; kcat/Km(dCTP) 4.957e+05 M^-1 s^-1, kcat 0.04983 ± 0.004167 s^-1, concentration(unknown compound) 1.5e-09 to 8e-09 M, concentration(dCTP) 3.2e-08 to 0.0025 M, Km(dCTP) 1e-07 ± 2.6e-08 M, concentration(DNA) 3e-08 M
  forward direction
  forward direction; rate law Michaelis-Menten; recombinant; pH 7, 37 °C; kcat/Km(dCTP) 16.17 M^-1 s^-1, concentration(unknown compound) 1.5e-09 to 8e-09 M, concentration(dCTP) 0.00025 to 0.0075 M, kcat 0.02733 ± 0.0085 s^-1, concentration(DNA) 3e-08 M, Km(dCTP) 0.001693 ± 0.000876 M
Human immunodeficiency virus: RNA-directed DNA polymerase (EC 2.7.7.49), gag-pol (P03366). Source: Dioxolane Guanosine 5'-Triphosphate, an Alternative Substrate Inhibitor of Wild-type and Mutant HIV-1 Reverse Transcriptase (PMID 12651859).
  forward direction; rate law Michaelis-Menten; recombinant; pH 7.8, 37 °C; concentration(DNA) 0.012 mg/ml, Km(dCTP) 5e-07 ± 9e-08 M, kcat 0.3267 ± 0.04667 s^-1, kcat/Km(dCTP) 6.533e+05 M^-1 s^-1
  forward direction
  forward direction; inhibited by beta-L-2',3'-Dideoxy-3'-thiacytidine-triphosphate
  forward direction; inhibited by beta-L-2',3'-Dideoxy-3'-thiacytidine-triphosphate; rate law Inhibition; recombinant; pH 7.8, 37 °C; Ki(beta-L-2',3'-Dideoxy-3'-thiacytidine-triphosphate) 2.33e-07 ± 2.8e-08 M, concentration(DNA) 0.012 mg/ml
Saccharomyces cerevisiae: DNA-directed DNA polymerase (EC 2.7.7.7).
  forward direction; rate law Michaelis-Menten; recombinant; pH 7.5, 30 °C; unknown(dCTP) 8.6e-05, concentration(dCTP) 0 to 0.002 M, Km(dCTP) 0.000113 ± 1.4e-05 M
  forward direction; rate law Michaelis-Menten; recombinant; pH 7.5, 30 °C; Km(dCTP) 0.000321 ± 1.4e-05 M, concentration(dCTP) 0 to 0.002 M, unknown(dCTP) 6.4e-05
  forward direction; rate law Michaelis-Menten; recombinant; pH 7.5, 30 °C; concentration(dCTP) 0 to 0.002 M, Km(dCTP) 1.4e-07 ± 3e-08 M, unknown(dCTP) 1

Reaction: dCTP + DNA <-> Diphosphate + DNA (SABIO-RK)